Pathway: polypeptide chain elongation
Organism: Bacillus cereus (strain AH187)

Class: Protein biosynthesis

Member: Elongation factor P, gene efp (BCAH187_A4327), UniProt B7HNW0
  Location: Cytoplasm
  Function: Involved in peptide bond synthesis. Stimulates efficient translation and peptide-bond synthesis on native or reconstituted 70S ribosomes in vitro. Probably functions indirectly by altering the affinity of the ribosome for aminoacyl-tRNA, thus increasing their reactivity as acceptors for peptidyl transferase.
  Evidence for the pathway: by sequence model
